A mathematical model

Component contraction
  v = (-b) * (Po - P) / (P + a)
  L_se = L - L_ce
  L = {1 if time <= 1; 0.92 if time > 1 and time < 5; otherwise 0.9}
  d(L_ce)/dtime = v
  P = alpha * (L_se - L_se_o)

This is Teaching from classic papers: Hill's model of muscle contraction (CellML model).

Publication: PMID 16709736

This CellML model runs in both PCEnv and COR to reproduce the published results. The units have been checked and they are consistent.
ABSTRACT: A. V. Hill's 1938 paper "The heat of shortening and the dynamic constants of muscle" is an enduring classic, presenting detailed methods, meticulous experiments, and the model of muscle contraction that now bears Hill's name. Pairing a simulation based on Hill's model with a reading of his paper allows students to follow his thought process to discover key principles of muscle physiology and gain insight into how to develop quantitative models of physiological processes. In this article, the experience of the author using this approach in a graduate biomedical engineering course is outlined, along with suggestions for adapting this approach to other audiences.
Teaching from classic papers: Hill's model of muscle contraction, J.W. Holmes, 2006, Advances in Physiology Education , 30, 67-72. PubMed ID: 16709736